methylglyoxal degradation V

4 reactions in ModelSEED biochemistry, ordered through shared intermediates.

1. (S)-lactaldehyde:NAD+ oxidoreductase (rxn01053): H2O + NAD + L-Lactaldehyde => NADH + 2 H+ + L-Lactate. EC 1.2.1.-, 1.2.1.21, 1.2.1.22; dG'0 -10.5 +/- 0.6 kcal/mol (eQuilibrator)
2. L-lactate dehydrogenase (cytochrome) (rxn20010): L-Lactate + 2 Cytochromes-C-Oxidized <=> Pyruvate + 2 H+ + 2 Cytochromes-C-Reduced. EC 1.1.2.3
3. (S)-Lactaldehyde:NADP+ oxidoreductase (rxn01618): NADP + L-Lactaldehyde <=> NADPH + H+ + 2-Oxopropanal. EC 1.1.1.283, 1.2.1.49; dG'0 4.6 +/- 0.6 kcal/mol (eQuilibrator)
4. Gre2 (rxn16883): NADP + Lactaldehydes <=> NADPH + H+ + 2-Oxopropanal. EC 1.1.1.283; dG'0 6.5 +/- 0.5 kcal/mol (eQuilibrator)

Classes: Methylglyoxal Detoxification; Aldehyde Degradation; Detoxification; Degradation/Utilization/Assimilation